sesaminol glucoside biosynthesis

Organisms with evidence: Sesamum indicum, Sesamum radiatum, Sesamum alatum, Catharanthus roseus
Source: MetaCyc

Reaction steps:
1. (+)-sesamin + oxygen + a reduced unknown electron carrier => (+)-sesaminol + H2O + an oxidized unknown electron carrier (EC 1; RXN-13817)
   enzyme: sesamin hydroxylase, gene not recorded
2. UDP-α-D-glucose + (+)-sesaminol => (+)-sesaminol 2-O-β-D-glucoside + UDP + H+ (EC 2.4.1.-; RXN-13818)
   enzyme: (+)-sesaminol 2-O-glucosyltransferase [Sesamum indicum], encoded by UGT71A9 (A9ZMZ0)
   enzyme: (+)-sesaminol 2-O-glucosyltransferase [Sesamum radiatum], encoded by UGT71A10 (A9ZMZ1)
   enzyme: (+)-sesaminol 2-O-glucosyltransferase [Sesamum alatum], encoded by UGT71A8 (A9ZMY9)
3. UDP-α-D-glucose + (+)-sesaminol 2-O-β-D-glucoside => (+)-sesaminol 2-O-β-D-gentiobioside + UDP + H+ (EC 2.4.1.-; RXN-13819)
   enzyme: sesaminol-2-O-glucoside 1,6-glucosyltransferase [Catharanthus roseus], encoded by UGT3 (C5NN14); activated by (-)-methyl jasmonate
   enzyme: (+)-sesaminol 2-O-glucoside 1,6-glucosyltransferase [Sesamum indicum], encoded by UGT94D1 (A9ZPI0)
4. UDP-α-D-glucose + (+)-sesaminol 2-O-β-D-gentiobioside => (+)-sesaminol 2-O-β-D-glucosyl (1->2)-O-[β-D-glucosyl (1->6)]-β-D-glucoside + UDP + H+ (EC 2.4.1.-; RXN-13820)
   enzyme: sesaminol 2-O-gentiobioside 1,2-glucosyltransferase, gene not recorded
5. UDP-α-D-glucose + (+)-sesaminol 2-O-β-D-gentiobioside => (+)-sesaminol 2-O-β-D-gentiotrioside + UDP + H+ (EC 2.4.1.-; RXN-13821)
   enzyme: sesaminol-2-O-gentiobioside 1,6-glucosyltransferase [Catharanthus roseus], encoded by UGT3 (C5NN14); activated by (-)-methyl jasmonate
   follows step 3

Genes (5): UGT71A9, UGT71A10, UGT71A8, UGT3, UGT94D1

Identifier: PWY-7139
Pathway class: Glycosylation; Lignan Biosynthesis
Linked pathways: (+)-sesamin -> sesamin biosynthesis
Expected taxonomic range: Lamiales; lamiids
Expected taxonomic range: Lamiales; lamiids
